Reaction: H(+) (MNXM1) + 2,5-dichlorophenol (MNXM6682) + chloride (MNXM735978) = (1S,4R)-2,4,5-trichloro-2,5-cyclohexadiene-1-diol (MNXM3439)
Mass and charge balanced.
Compounds:
- H(+) (MNXM1; mnx:PROTON), H, charge 1, SMILES [H+]
- 2,5-dichlorophenol (MNXM6682; chebi:27929), C6H4Cl2O, charge 0, SMILES OC1=CC(Cl)=CC=C1Cl
- chloride (MNXM735978; chebi:17996), Cl, charge -1, SMILES [Cl-]
- (1S,4R)-2,4,5-trichloro-2,5-cyclohexadiene-1-diol (MNXM3439; metacycM:245-DNOL), C6H5Cl3O, charge 0, SMILES O[C@H]1C=C(Cl)[C@H](Cl)C=C1Cl

The same reaction in each source database:
- KEGG: 2,4,5-Trichloro-2,5-cyclohexadiene-1-ol <=> 2,5-Dichlorophenol + Hydrochloric acid
- MetaCyc: (1S,4R)-2,4,5-trichloro-2,5-cyclohexadiene-1-diol => 2 H+ + 2,5-dichlorophenol + chloride
- ModelSEED: 2,4,5-Trichloro-2,5-cyclohexadiene-1-ol = H+ + Cl- + 2,5-DCP

Names: R05484

Source identifiers: KEGG R05484, MetaCyc LINBBSPON-RXN, ModelSEED rxn03780
MetaNetX MNXR109625
